Complex: RPGR-PDEdelta-Arl3 complex
Organism: Mammalia
Source: CORUM 5.0

Subunits:
- Arl3
- Pde6d
- RPGR